pirimiphos methyl
Mus musculus, Comparative Toxicogenomics Database, MeSH C014153

Interactions in context:
- pirimiphos methyl binds to and results in increased activity of NR1I2 protein (PMID 21115097)
- [pirimiphos methyl binds to and results in decreased activity of PTGS2 protein] which results in decreased chemical synthesis of and results in decreased secretion of Prostaglandin D2 (PMID 26359731)

Effects on cell and tissue processes:
- pirimiphos methyl results in increased negative regulation of prostaglandin biosynthetic process, in Sertoli Cells, Cell Line (PMID 26359731)
